Curated chemical-gene interactions, Comparative Toxicogenomics Database (part 3 of 4)
Organism: Homo sapiens

- P4HB protein binds to the compound (PMID 21838287)
- Acetylcysteine inhibits the reaction [[the compound co-treated with Arsenic Trioxide] results in increased cleavage of PARP1 protein] (PMID 22922937)
- [the compound co-treated with Arsenic Trioxide] results in increased cleavage of PARP1 protein (PMID 22922937)
- [the compound co-treated with TNFSF10 protein] results in increased cleavage of PARP1 protein (PMID 29792947)
- PCNA protein binds to the compound (PMID 21838287)
- the compound results in decreased activity of and results in decreased secretion of PLAT protein (PMID 32238698)
- [the compound co-treated with Cadmium] results in increased expression of POR mRNA (PMID 31035011)
- the compound inhibits the reaction [bisphenol A results in increased expression of PPARG mRNA] (PMID 36670177)
- PRDX3 protein binds to the compound (PMID 21838287)
- SIRT3 protein promotes the reaction [the compound results in increased phosphorylation of PRKAA2 protein] (PMID 39291655)
- PRPH protein binds to the compound (PMID 21838287)
- the compound inhibits the reaction [epoxomicin results in increased expression of PSMB6 mRNA] (PMID 27345029)
- RBBP4 protein binds to the compound (PMID 21838287)
- the compound promotes the reaction [Gemcitabine results in decreased expression of REL protein] (PMID 20940707)
- the compound inhibits the reaction [TNF protein affects the localization of RELA protein] (PMID 35724838)
- RPSA protein binds to the compound (PMID 21838287)
- SERPING1 protein binds to the compound (PMID 21838287)
- SFN protein binds to the compound (PMID 21838287)
- SIRT3 protein promotes the reaction [the compound results in decreased expression of SLC7A11 protein] (PMID 39291655)
- the compound inhibits the reaction [sodium arsenite affects the localization of SQSTM1 protein] (PMID 23589329)
- the compound inhibits the reaction [bisphenol A results in increased expression of SREBF1 mRNA] (PMID 36670177)
- TBCB protein binds to the compound (PMID 21838287)
- the compound inhibits the reaction [macrophage stimulatory lipopeptide 2 results in increased secretion of TNF protein] (PMID 30965051)
- the compound inhibits the reaction [TNF protein results in increased expression of TNFAIP3 protein] (PMID 35724838)
- the compound inhibits the reaction [[Tobacco Smoke Pollution co-treated with Particulate Matter] results in increased expression of TNF mRNA] (PMID 32387680)
- the compound metabolite inhibits the reaction [[Tobacco Smoke Pollution co-treated with Particulate Matter] results in increased expression of TNF mRNA] (PMID 32387680)
- tin protoporphyrin IX inhibits the reaction [the compound inhibits the reaction [macrophage stimulatory lipopeptide 2 results in increased secretion of TNF protein]] (PMID 30965051)
- [the compound co-treated with TNFSF10 protein] results in increased expression of TNFRSF10B protein (PMID 29792947)
- [the compound co-treated with Cadmium] results in increased expression of TNFRSF1A mRNA (PMID 31035011)
- [the compound co-treated with Cadmium] results in increased expression of TNFSF10 mRNA (PMID 31035011)
- the compound inhibits the reaction [triptolide results in increased expression of TP53 protein] (PMID 36990132)
- TPM1 protein binds to the compound (PMID 21838287)
- TUBA1A protein binds to the compound (PMID 21838287)
- TUBA3D protein binds to the compound (PMID 21838287)
- TUBA4A protein binds to the compound (PMID 21838287)
- TUBB1 protein binds to the compound (PMID 21838287)
- TUBB4B protein binds to the compound (PMID 21838287)
- the compound metabolite promotes the reaction [[Tobacco Smoke Pollution co-treated with Particulate Matter] results in increased expression of TXN mRNA] (PMID 32387680)
- the compound promotes the reaction [[Tobacco Smoke Pollution co-treated with Particulate Matter] results in increased expression of TXN mRNA] (PMID 32387680)
- 1-(5-isoquinolinylsulfonyl)-3-methylpiperazine inhibits the reaction [the compound results in increased expression of TXNRD1 mRNA] (PMID 12663510)
- Buthionine Sulfoximine inhibits the reaction [the compound results in increased expression of TXNRD1 mRNA] (PMID 12663510)
- Cycloheximide inhibits the reaction [the compound results in increased expression of TXNRD1 mRNA] (PMID 12663510)
- Dactinomycin inhibits the reaction [the compound results in increased expression of TXNRD1 mRNA] (PMID 12663510)
- Selenium promotes the reaction [the compound results in increased expression of and results in increased activity of TXNRD1 protein] (PMID 15740016)
- Sodium Selenite promotes the reaction [the compound results in increased activity of TXNRD1 protein] (PMID 12663510)
- Sodium Selenite promotes the reaction [the compound results in increased expression of TXNRD1 mRNA] (PMID 12663510)
- Sodium Selenite promotes the reaction [the compound results in increased expression of TXNRD1 protein] (PMID 12663510)
- [the compound co-treated with Selenium] results in increased activity of TXNRD1 protein (PMID 12949356)
- [the compound co-treated with Sodium Selenite] results in increased activity of TXNRD1 protein (PMID 12949356)
- the compound metabolite promotes the reaction [[Tobacco Smoke Pollution co-treated with Particulate Matter] results in increased expression of TXNRD1 mRNA] (PMID 32387680)
- the compound promotes the reaction [[Tobacco Smoke Pollution co-treated with Particulate Matter] results in increased expression of TXNRD1 mRNA] (PMID 32387680)
- the compound results in increased expression of and results in increased activity of TXNRD1 protein (PMID 15740016)
- 2-(2-amino-3-methoxyphenyl)-4H-1-benzopyran-4-one inhibits the reaction [the compound results in increased expression of UGT1A1 mRNA] (PMID 15090468)
- [the compound co-treated with Apigenin] results in increased expression of UGT1A1 mRNA (PMID 15090468)
- VCP protein binds to the compound (PMID 21838287)
- VIM protein binds to the compound (PMID 21838287)
- the compound inhibits the reaction [bisphenol A results in increased expression of XBP1 protein alternative form] (PMID 36670177)
- the compound promotes the reaction [Arsenic Trioxide results in increased splicing of XBP1 mRNA] (PMID 22922937)
- [the compound co-treated with Cadmium] results in increased expression of XRCC1 mRNA (PMID 31035011)
- YWHAB protein binds to the compound (PMID 21838287)
- YWHAE protein binds to the compound (PMID 21838287)
- YWHAQ protein binds to the compound (PMID 21838287)
- ZNF429 protein binds to the compound (PMID 21838287)

Effects on cell and tissue processes:
- the compound results in decreased activation of protein kinase B activity, in Urinary Bladder, Cell Line, Tumor (PMID 29792947)
- [the compound results in decreased cellular response to blue light] which results in decreased apoptotic chromosome condensation, in Retinal Pigment Epithelium, Cell Line (PMID 33894213)
- the compound inhibits the reaction [Oxidopamine results in increased apoptotic DNA fragmentation], in Sympathetic Nervous System, Cell Line, Tumor (PMID 19780897)
- Acetylcysteine inhibits the reaction [the compound results in increased apoptotic process], in Prostate, Cell Line, Tumor (PMID 16201852)
- brusatol inhibits the reaction [the compound inhibits the reaction [AGT protein modified form results in increased apoptotic process]], in Human Umbilical Vein Endothelial Cells (PMID 31957488)
- Buthionine Sulfoximine inhibits the reaction [the compound inhibits the reaction [Oxidopamine results in increased apoptotic process]], in Sympathetic Nervous System, Cell Line, Tumor (PMID 19780897)
- CASP8 protein affects the reaction [the compound results in increased apoptotic process], in Prostate, Cell Line, Tumor (PMID 16201852)
- CASP9 protein affects the reaction [the compound results in increased apoptotic process], in Prostate, Cell Line, Tumor (PMID 16201852)
- [Estradiol co-treated with the compound] results in increased apoptotic process, in MCF-7 Cells (PMID 30684530)
- pyrazolanthrone inhibits the reaction [the compound results in increased apoptotic process], in Prostate, Cell Line, Tumor (PMID 16201852)
- the compound inhibits the reaction [AGT protein modified form results in increased apoptotic process], in Human Umbilical Vein Endothelial Cells (PMID 31957488)
- the compound inhibits the reaction [Hydrogen Peroxide results in increased apoptotic process], in Sympathetic Nervous System, Cell Line, Tumor (PMID 19780897)
- the compound inhibits the reaction [Oxidopamine results in increased apoptotic process], in Sympathetic Nervous System, Cell Line, Tumor (PMID 19780897)
- the compound results in increased apoptotic process, in Prostate, Cell Line, Tumor (PMID 16201852, 27993529)
- the compound results in increased apoptotic process, in HL-60 Cells (PMID 26833863)
- the compound results in increased apoptotic process, in Pancreas, Cell Line, Tumor (PMID 27253410)
- the compound results in increased apoptotic process, in Hep G2 Cells (PMID 31838189)
- pyrazolanthrone inhibits the reaction [the compound results in decreased cell cycle], in Prostate, Cell Line, Tumor (PMID 16201852)
- the compound results in decreased cell cycle, in Prostate, Cell Line, Tumor (PMID 16201852)
- NRF1 protein affects the reaction [the compound results in increased cell death], in Prostate, Cell Line, Tumor (PMID 27993529)
- the compound affects the reaction [Cisplatin results in increased cell death], in Kidney Tubules, Proximal, Cells, Cultured (PMID 28959534)
- the compound affects the reaction [Cisplatin results in increased cell death], in HEK293 Cells (PMID 28959534)
- the compound results in increased cell death, in Prostate, Cell Line, Tumor (PMID 27993529)
- the compound results in decreased cell growth, in Skin, Cell Line, Tumor (PMID 29407470)
- Oleanolic Acid inhibits the reaction [the compound results in increased cell migration], in Stomach, Cell Line, Tumor (PMID 25686905)
- the compound results in increased cell migration, in Stomach, Cell Line, Tumor (PMID 25686905)
- [Genistein co-treated with the compound] results in decreased cell population proliferation, in MCF-7 Cells (PMID 30684530)
- the compound inhibits the reaction [Estradiol results in increased cell population proliferation], in MCF-7 Cells (PMID 30684530)
- the compound inhibits the reaction [Norepinephrine results in increased cell population proliferation], in Pancreatic Ducts, Epithelial Cells, Cells, Cultured (PMID 18636164)
- the compound results in decreased cell population proliferation, in Pancreas, Cell Line, Tumor (PMID 27253410)
- the compound results in decreased cell population proliferation, in Hep G2 Cells (PMID 31838189)
- the compound results in decreased cell population proliferation, in Brain, Cell Line, Tumor (PMID 39674444)
- the compound results in increased cell redox homeostasis, in Bronchi, Epithelial Cells, Cell Line, Transformed (PMID 31299238)
- [the compound results in increased cell redox homeostasis] which results in increased abundance of Glutathione, in Bronchi, Epithelial Cells, Cell Line, Transformed (PMID 31299238)
- brusatol inhibits the reaction [the compound inhibits the reaction [AGT protein modified form results in decreased cellular metabolic process]], in Human Umbilical Vein Endothelial Cells (PMID 31957488)
- the compound inhibits the reaction [AGT protein modified form results in decreased cellular metabolic process], in Human Umbilical Vein Endothelial Cells (PMID 31957488)
- the compound inhibits the reaction [alpha-pyrrolidinononanophenone analog results in decreased cellular metabolic process], in Neurons, Cell Line, Tumor (PMID 38040126)
- the compound inhibits the reaction [Cadmium results in decreased cellular metabolic process], in Mesenchymal Stem Cells (PMID 31035011)
- the compound promotes the reaction [[alpha-pyrrolidinononanophenone analog co-treated with Tretinoin] results in decreased cellular metabolic process], in Neurons, Cell Line, Tumor (PMID 38040126)
- the compound results in decreased cellular metabolic process, in Hep G2 Cells (PMID 31838189)
- the compound results in decreased cellular metabolic process, in Neurons, Cell Line, Tumor (PMID 38040126)
- [Tretinoin co-treated with the compound] results in increased cellular metabolic process, in Neurons, Cell Line, Tumor (PMID 38040126)
- 3-methyladenine inhibits the reaction [the compound results in decreased cellular response to blue light], in Retinal Pigment Epithelium, Cell Line (PMID 33894213)
- 3-methyladenine inhibits the reaction [[the compound results in decreased cellular response to blue light] which results in decreased negative regulation of cell population proliferation], in Retinal Pigment Epithelium, Cell Line (PMID 33894213)
- the compound results in decreased cellular response to blue light, in Retinal Pigment Epithelium, Cell Line (PMID 33894213)
- [the compound results in decreased cellular response to blue light] which results in decreased expression of BAX protein, in Retinal Pigment Epithelium, Cell Line (PMID 33894213)
- [the compound results in decreased cellular response to blue light] which results in decreased expression of CASP3 protein modified form, in Retinal Pigment Epithelium, Cell Line (PMID 33894213)
- [the compound results in decreased cellular response to blue light] which results in decreased expression of ICAM1 protein, in Retinal Pigment Epithelium, Cell Line (PMID 33894213)
- [the compound results in decreased cellular response to blue light] which results in decreased expression of SIRT1 protein, in Retinal Pigment Epithelium, Cell Line (PMID 33894213)
- [the compound results in decreased cellular response to blue light] which results in decreased negative regulation of cell population proliferation, in Retinal Pigment Epithelium, Cell Line (PMID 33894213)
- [the compound results in decreased cellular response to blue light] which results in decreased negative regulation of mitochondrial membrane potential, in Retinal Pigment Epithelium, Cell Line (PMID 33894213)
- [the compound results in decreased cellular response to blue light] which results in decreased positive regulation of heterotypic cell-cell adhesion, in Retinal Pigment Epithelium, Cell Line (PMID 33894213)
- [the compound results in decreased cellular response to blue light] which results in decreased positive regulation of protein localization to nucleus, in Retinal Pigment Epithelium, Cell Line (PMID 33894213)
- [[the compound results in decreased cellular response to blue light] which results in decreased positive regulation of protein localization to nucleus] which affects the localization of RELA protein, in Retinal Pigment Epithelium, Cell Line (PMID 33894213)
- [the compound results in decreased cellular response to blue light] which results in decreased positive regulation of reactive oxygen species biosynthetic process, in Retinal Pigment Epithelium, Cell Line (PMID 33894213)
- [the compound results in decreased cellular response to blue light] which results in increased expression of BCL2 protein, in Retinal Pigment Epithelium, Cell Line (PMID 33894213)
- the compound results in increased cellular response to blue light, in Retinal Pigment Epithelium, Cell Line (PMID 33894213)
- [the compound results in increased cellular response to blue light] which results in increased expression of SQSTM1 protein, in Retinal Pigment Epithelium, Cell Line (PMID 33894213)
- [the compound results in increased cellular response to blue light] which results in increased protein lipidation involved in autophagosome assembly, in Retinal Pigment Epithelium, Cell Line (PMID 33894213)
- the compound results in increased cellular response to DNA damage stimulus, in Hep G2 Cells (PMID 31838189)
- brusatol inhibits the reaction [the compound inhibits the reaction [[AGT protein modified form results in increased detection of oxidative stress] which results in increased abundance of Malondialdehyde]], in Human Umbilical Vein Endothelial Cells (PMID 31957488)
- NFE2L2 protein affects the reaction [the compound inhibits the reaction [[AGT protein modified form results in increased detection of oxidative stress] which results in increased abundance of Malondialdehyde]], in Human Umbilical Vein Endothelial Cells (PMID 31957488)
- the compound inhibits the reaction [[AGT protein modified form results in increased detection of oxidative stress] which results in increased abundance of Malondialdehyde], in Human Umbilical Vein Endothelial Cells (PMID 31957488)
- the compound inhibits the reaction [Pyruvaldehyde results in increased DNA metabolic process], in Neural Stem Cells, Cell Line, Tumor (PMID 25933243)
- the compound inhibits the reaction [[Pyruvaldehyde results in increased DNA metabolic process] which results in increased abundance of 8-Hydroxy-2'-Deoxyguanosine], in Neural Stem Cells, Cell Line, Tumor (PMID 25933243)
- the compound inhibits the reaction [Estradiol results in increased DNA-methyltransferase activity], in MCF-7 Cells (PMID 30684530)
- the compound inhibits the reaction [Genistein results in increased DNA-methyltransferase activity], in MCF-7 Cells (PMID 30684530)
- the compound results in decreased DNA-methyltransferase activity, in MCF-7 Cells (PMID 30684530)
- [the compound results in increased negative regulation of mitotic cell cycle] which results in increased G2/M transition of mitotic cell cycle, in Hep G2 Cells (PMID 31838189)
- the compound inhibits the reaction [tert-Butylhydroperoxide results in decreased glutathione biosynthetic process], in Bronchi, Epithelial Cells (PMID 28790194)
- the compound results in decreased glutathione biosynthetic process, in Bronchi, Epithelial Cells, Cell Line (PMID 22807314)
- the compound affects glutathione metabolic process, in Neural Stem Cells, Cell Line, Tumor (PMID 25933243)
- the compound affects glutathione metabolic process, in Myeloid Progenitor Cells, Cell Line, Tumor (PMID 22922937)
- [the compound affects glutathione metabolic process] which results in decreased abundance of Glutathione, in Myeloid Progenitor Cells, Cell Line, Tumor (PMID 22922937)
- [the compound affects glutathione metabolic process] which results in increased abundance of Glutathione, in Neural Stem Cells, Cell Line, Tumor (PMID 25933243)
- [the compound co-treated with Arsenic Trioxide] affects glutathione metabolic process, in Myeloid Progenitor Cells, Cell Line, Tumor (PMID 22922937)
- [[the compound co-treated with Arsenic Trioxide] affects glutathione metabolic process] which results in decreased abundance of Glutathione, in Myeloid Progenitor Cells, Cell Line, Tumor (PMID 22922937)
- the compound inhibits the reaction [Pyruvaldehyde affects glutathione metabolic process], in Neural Stem Cells, Cell Line, Tumor (PMID 25933243)
- the compound inhibits the reaction [[Pyruvaldehyde affects glutathione metabolic process] which results in decreased abundance of Glutathione], in Neural Stem Cells, Cell Line, Tumor (PMID 25933243)
- the compound inhibits the reaction [sodium arsenite affects glutathione metabolic process], in Bronchi, Epithelial Cells, Cell Line, Transformed (PMID 27774770)
- the compound inhibits the reaction [[sodium arsenite affects glutathione metabolic process] which results in decreased abundance of Glutathione], in Bronchi, Epithelial Cells, Cell Line, Transformed (PMID 27774770)
- the compound inhibits the reaction [[Tobacco Smoke Pollution co-treated with Particulate Matter] results in increased glutathione metabolic process], in Bronchi, Epithelial Cells, Cell Line, Transformed (PMID 32387680)
- the compound inhibits the reaction [[[Tobacco Smoke Pollution co-treated with Particulate Matter] results in increased glutathione metabolic process] which results in decreased abundance of Glutathione], in Bronchi, Epithelial Cells, Cell Line, Transformed (PMID 32387680)
- the compound results in increased glutathione metabolic process, in Hep G2 Cells (PMID 25659769)
- [the compound results in increased glutathione metabolic process] which results in increased abundance of Glutathione, in Hep G2 Cells (PMID 25659769)
- the compound results in increased glutathione transferase activity, in Bronchi, Epithelial Cells, Cell Line (PMID 16905640)
- the compound results in increased glutathione transferase activity, in Bronchi, Epithelial Cells, Cell Line, Transformed (PMID 16905640)
- [the compound co-treated with Genistein] results in decreased histone acetyltransferase activity, in MCF-7 Cells (PMID 30684530)
- the compound inhibits the reaction [Estradiol results in increased histone deacetylase activity], in MCF-7 Cells (PMID 30684530)
- the compound inhibits the reaction [Genistein results in increased histone deacetylase activity], in MCF-7 Cells (PMID 30684530)
- the compound results in decreased histone deacetylase activity, in MCF-7 Cells (PMID 30684530)
- the compound inhibits the reaction [Estradiol results in decreased histone H3-K27 acetylation], in MCF-7 Cells (PMID 30684530)
- the compound results in increased histone H3-K27 acetylation, in MCF-7 Cells (PMID 30684530)
- the compound inhibits the reaction [Estradiol results in decreased histone H3-K4 acetylation], in MCF-7 Cells (PMID 30684530)
- the compound inhibits the reaction [Genistein results in decreased histone H3-K4 acetylation], in MCF-7 Cells (PMID 30684530)
- the compound results in increased histone H3-K4 acetylation, in MCF-7 Cells (PMID 30684530)
- the compound inhibits the reaction [Estradiol results in decreased histone H3-K9 acetylation], in MCF-7 Cells (PMID 30684530)
- the compound inhibits the reaction [Genistein results in decreased histone H3-K9 acetylation], in MCF-7 Cells (PMID 30684530)
- the compound results in increased histone H3-K9 acetylation, in MCF-7 Cells (PMID 30684530)
- [[Genistein co-treated with the compound] results in increased negative regulation of transferase activity] which results in decreased histone methyltransferase activity, in Mammary Glands, Human, Cell Line, Tumor (PMID 29899271)
- dorsomorphin inhibits the reaction [the compound results in increased iron import into cell], in HCT116 Cells (PMID 39291655)
- Sirolimus inhibits the reaction [the compound results in increased iron import into cell], in HCT116 Cells (PMID 39291655)
- SIRT3 protein promotes the reaction [the compound results in increased iron import into cell], in HCT116 Cells (PMID 39291655)
- the compound results in increased iron import into cell, in HCT116 Cells (PMID 39291655)
- brusatol inhibits the reaction [the compound inhibits the reaction [AGT protein modified form results in increased lactate dehydrogenase activity]], in Human Umbilical Vein Endothelial Cells, Extracellular Fluid (PMID 31957488)
- the compound inhibits the reaction [AGT protein modified form results in increased lactate dehydrogenase activity], in Human Umbilical Vein Endothelial Cells, Extracellular Fluid (PMID 31957488)
- the compound inhibits the reaction [bisphenol A results in increased lipid droplet formation], in Liver, Cell Line, Transformed (PMID 36670177)
- the compound inhibits the reaction [sodium arsenite results in increased lipid oxidation], in Bronchi, Epithelial Cells, Cell Line, Transformed (PMID 27774770)
- the compound inhibits the reaction [[sodium arsenite results in increased lipid oxidation] which results in increased abundance of Malondialdehyde], in Bronchi, Epithelial Cells, Cell Line, Transformed (PMID 27774770)
- the compound inhibits the reaction [[Tobacco Smoke Pollution co-treated with Particulate Matter] results in increased lipid oxidation], in Bronchi, Epithelial Cells, Cell Line, Transformed (PMID 32387680)
- the compound inhibits the reaction [[[Tobacco Smoke Pollution co-treated with Particulate Matter] results in increased lipid oxidation] which results in increased abundance of Malondialdehyde], in Bronchi, Epithelial Cells, Cell Line, Transformed (PMID 32387680)
- the compound metabolite inhibits the reaction [[Tobacco Smoke Pollution co-treated with Particulate Matter] results in increased lipid oxidation], in Bronchi, Epithelial Cells, Cell Line, Transformed (PMID 32387680)

Compound: sulforaphane (MeSH C016766)
